# RAC2
Organism: Homo sapiens

Complexes listed under this subunit:
RAC2 x4 [PDB; PDB:2w2v]
RAC2, ARHGDIB [PDB; PDB:1ds6]
RAC2 x2, PLCG2 x2 [PDB; PDB:2w2x]